Pathway figure: Expression of genes in carotenoid biosynthesis pathways in C
Paper: Regulatory mechanisms of autophagy on DHA and carotenoid accumulation in Crypthecodinium sp. SUN. Yiming Li, et al. Biotechnol Biofuels Bioprod. 2024;17(NA). PMC10985998, F9
Text mining of the figure suggests these Homo sapiens genes: CTSL, NLN, HMGCS1, CRPPA, HMGCR, FDPS, SLC26A4, PTGDS

Caption: Expression of genes in carotenoid biosynthesis pathways in C. sp. SUN after 48 h. Red (upregulated) and blue (downregulated) log2(fold change) values represent the expression in the 3-MA group compared to the control group. See Additional file 1: Table S1 for more details on the RNA-seq data
